Organism: Homo sapiens
Source: CORUM
Cell line: HEK293 cells
Purification: far western blotting; mass spectrometry studies of complexes; flag tag
Reference: PMID 33961781

Subunits (2):
- PDE7B (phosphodiesterase 7B): 3',5'-cyclic-AMP phosphodiesterase 7B
- ZNHIT6 (zinc finger HIT-type containing 6): Box C/D snoRNA protein 1

Complex: PDE7B-ZNHIT6 complex
PDE7 family specifically hydrolyses cAMP and includes two genes, PDE7A and PDE7B. Alternative splice PDE7B transcripts have been identified (e.g. PDE7B1, PDE7B2, PDE7B3) (PMID: 22014080). PDE7B was found to interact with ZNHIT6 that was previously characterized as assembly factor of the box C/D snoRNPs (PMID: 33961781, 27139642).
Functions: box C/D snoRNP assembly; 3',5'-cyclic-AMP phosphodiesterase activity
Disease: PDE7 family is a pharmacological target in chronic lymphocytic leukaemia (CLL). PDE7B of peripheral blood mononuclear cells (PBMC) was increased at both mRNA (23-fold increase) and protein (10-fold increase) levels in patients with CLL compared with healthy donors (PMID: 22014080).
Drugs: The PDE7 family is insensitive to rolipram, the specific inhibitor of the PDE4 family, but is sensitive to isobutyl-methylxanthine (IBMX). PDE7 inhibitors BRL-50481 and IR-202 selectively increased apoptosis in CLL cells compared with normal PBMC or B cells (PMID: 22014080). Dipyridamole showed a very strong inhibition of PDE7B for mouse and human respectively (PMID: 10872825, 10814504).
